EC 1.1.1.103: L-threonine 3-dehydrogenase

Reaction catalysed:
- L-threonine + NAD(+) = (2S)-2-amino-3-oxobutanoate + NADH + H(+)
Other names: TDH
Comments:
- Acts in concert with EC 2.3.1.29 in the degradation of threonine to glycine.
- This threonine-degradation pathway is common to prokaryotic and eukaryotic cells and the two enzymes involved form a complex.
- In aqueous solution, the product L-2-amino-3-oxobutanoate can spontaneously decarboxylate to form aminoacetone.
Class: Oxidoreductases (EC 1.-.-.-) > Acting on the CH-OH group of donors (EC 1.1.-.-) > With NAD(+) or NADP(+) as acceptor (EC 1.1.1.-)
Rhea reactions: L-threonine + NAD(+) = (2S)-2-amino-3-oxobutanoate + NADH + H(+) (RHEA:13161)
Cofactors recorded on its proteins: Zn(2+) (184), a divalent metal cation (1), Co(2+) (1), Cd(2+) (1)
Pathways recorded on its proteins:
- Amino-acid degradation; L-threonine degradation via oxydo-reductase pathway; glycine from L-threonine (188)

Swiss-Prot proteins (188 in 187 organisms):
- Aeromonas hydrophila subsp. hydrophila (strain ATCC 7966 / DSM 30187 / BCRC 13018 / CCUG 14551 / JCM 1027 / KCTC 2358 / NCIMB 9240 / NCTC 8049): tdh (A0KQV6)
- Aeromonas salmonicida (strain A449): tdh (A4SHB7)
- Aliivibrio fischeri (strain ATCC 700601 / ES114) (Vibrio fischeri): tdh (Q5E0F9)
- Aliivibrio fischeri (strain MJ11) (Vibrio fischeri): tdh (B5ETJ6)
- Aliivibrio salmonicida (strain LFI1238) (Vibrio salmonicida (strain LFI1238)): tdh (B6ESA4)
- Alteromonas mediterranea (strain DSM 17117 / CIP 110805 / LMG 28347 / Deep ecotype): tdh (B4S298)
- Anaeromyxobacter dehalogenans (strain 2CP-C): tdh (Q2IJN4)
- Anaeromyxobacter dehalogenans (strain ATCC BAA-258 / DSM 21875 / 2CP-1): tdh (B8J714)
- Anaeromyxobacter sp. (strain Fw109-5): tdh (A7HEI5)
- Anaeromyxobacter sp. (strain K): tdh (B4UMJ1)
- Bacillus licheniformis (strain ATCC 14580 / DSM 13 / JCM 2505 / CCUG 7422 / NBRC 12200 / NCIMB 9375 / NCTC 10341 / NRRL NRS-1264 / Gibson 46): tdh (Q65JE7)
- Bacillus subtilis (strain 168): tdh (O31776)
- Bacillus velezensis (strain DSM 23117 / BGSC 10A6 / LMG 26770 / FZB42) (Bacillus amyloliquefaciens subsp. plantarum): tdh (A7Z4X0)
- Bos taurus (Bovine): TDH (Q2KIR8)
- Burkholderia ambifaria (strain ATCC BAA-244 / DSM 16087 / CCUG 44356 / LMG 19182 / AMMD) (Burkholderia cepacia (strain AMMD)): tdh (Q0B5Q1)
- Burkholderia ambifaria (strain MC40-6): tdh (B1YXP0)
- Burkholderia cenocepacia (strain ATCC BAA-245 / DSM 16553 / LMG 16656 / NCTC 13227 / J2315 / CF5610) (Burkholderia cepacia (strain J2315)): tdh (B4EFZ7)
- Burkholderia cenocepacia (strain HI2424): tdh (A0B459)
- Burkholderia lata (strain ATCC 17760 / DSM 23089 / LMG 22485 / NCIMB 9086 / R18194 / 383): tdh (Q38ZS8)
- Burkholderia mallei (strain ATCC 23344): tdh (Q62EL5)
- Burkholderia mallei (strain NCTC 10229): tdh (A2RZW5)
- Burkholderia mallei (strain NCTC 10247): tdh (A3MAC8)
- Burkholderia mallei (strain SAVP1): tdh (A1UXP8)
- Burkholderia multivorans (strain ATCC 17616 / 249): tdh (A9AR24)
- Burkholderia orbicola (strain AU 1054): tdh (Q1BK24)
- Burkholderia orbicola (strain MC0-3): tdh (B1K269)
- Burkholderia pseudomallei (strain 1106a): tdh (A3P139)
- Burkholderia pseudomallei (strain 1710b): tdh (Q3JID4)
- Burkholderia pseudomallei (strain 668): tdh (A3NF91)
- Burkholderia pseudomallei (strain K96243): tdh (Q63PD9)
- Burkholderia thailandensis (strain ATCC 700388 / DSM 13276 / CCUG 48851 / CIP 106301 / E264): tdh (Q2T9E1)
- Burkholderia vietnamiensis (strain G4 / LMG 22486) (Burkholderia cepacia (strain R1808)): tdh (A4JKG7)
- Caldanaerobacter subterraneus subsp. tengcongensis (strain DSM 15242 / JCM 11007 / NBRC 100824 / MB4) (Thermoanaerobacter tengcongensis): tdh (Q8R7K0)
- Chelativorans sp. (strain BNC1): tdh (Q11L77)
- Chromobacterium violaceum (strain ATCC 12472 / DSM 30191 / JCM 1249 / CCUG 213 / NBRC 12614 / NCIMB 9131 / NCTC 9757 / MK): tdh (Q7NXH5)
- Citrobacter koseri (strain ATCC BAA-895 / CDC 4225-83 / SGSC4696): tdh (A8ARK6)
- Colwellia psychrerythraea (strain 34H / ATCC BAA-681) (Vibrio psychroerythus): tdh (Q48AM4)
- Coxiella burnetii (strain CbuG_Q212) (Coxiella burnetii (strain Q212)): tdh (B6J2S1)
- Coxiella burnetii (strain Dugway 5J108-111): tdh (A9KET6)
- Coxiella burnetii (strain RSA 331 / Henzerling II): tdh (A9NA21)
- Coxiella burnetii (strain RSA 493 / Nine Mile phase I): tdh (Q83F39)
- Cronobacter sakazakii (strain ATCC BAA-894) (Enterobacter sakazakii): tdh (A7MID0)
- Cutibacterium acnes (strain DSM 16379 / KPA171202) (Propionibacterium acnes): tdh (Q6AAR3)
- Deinococcus deserti (strain DSM 17065 / CIP 109153 / LMG 22923 / VCD115): tdh (C1D195)
- Deinococcus radiodurans (strain ATCC 13939 / DSM 20539 / JCM 16871 / CCUG 27074 / LMG 4051 / NBRC 15346 / NCIMB 9279 / VKM B-1422 / R1): tdh (Q9RTU4)
- Edwardsiella ictaluri (strain 93-146): tdh (C5BB99)
- Enterobacter sp. (strain 638): tdh (A4W529)
- Escherichia coli (strain 55989 / EAEC): tdh (B7L742)
- Escherichia coli (strain ATCC 8739 / DSM 1576 / NBRC 3972 / NCIMB 8545 / WDCM 00012 / Crooks): tdh (B1IZH4)
- Escherichia coli (strain K12 / DH10B): tdh (B1X950)
- Escherichia coli (strain K12 / MC4100 / BW2952): tdh (C4ZXK8)
- Escherichia coli (strain K12): yiaY (P37686), tdh (P07913)
- Escherichia coli (strain SE11): tdh (B6I3J6)
- Escherichia coli (strain SMS-3-5 / SECEC): tdh (B1LK55)
- Escherichia coli (strain UTI89 / UPEC): tdh (Q1R4X4)
- Escherichia coli O127:H6 (strain E2348/69 / EPEC): tdh (B7ULH2)
- Escherichia coli O139:H28 (strain E24377A / ETEC): tdh (A7ZTH0)
- Escherichia coli O157:H7: tdh (Q8XEJ1)
- Escherichia coli O157:H7 (strain EC4115 / EHEC): tdh (B5YWB7)
- Escherichia coli O17:K52:H18 (strain UMN026 / ExPEC): tdh (B7NES3)
- Escherichia coli O1:K1 / APEC: tdh (A1AHF3)
- Escherichia coli O45:K1 (strain S88 / ExPEC): tdh (B7MFI0)
- Escherichia coli O6:H1 (strain CFT073 / ATCC 700928 / UPEC): tdh (Q8FCA2)
- Escherichia coli O6:K15:H31 (strain 536 / UPEC): tdh (Q0TBJ0)
- Escherichia coli O7:K1 (strain IAI39 / ExPEC): tdh (B7NPC5)
- Escherichia coli O8 (strain IAI1): tdh (B7M4A3)
- Escherichia coli O81 (strain ED1a): tdh (B7N1S0)
- Escherichia coli O9:H4 (strain HS): tdh (A8A681)
- Escherichia fergusonii (strain ATCC 35469 / DSM 13698 / CCUG 18766 / IAM 14443 / JCM 21226 / LMG 7866 / NBRC 102419 / NCTC 12128 / CDC 0568-73): tdh (B7LVH6)
- Francisella philomiragia subsp. philomiragia (strain ATCC 25017 / CCUG 19701 / FSC 153 / O#319-036): tdh (B0TYR8)
- Francisella tularensis subsp. holarctica (strain FTNF002-00 / FTA): tdh (A7NDM9)
- Francisella tularensis subsp. holarctica (strain LVS): tdh (Q2A282)
- Francisella tularensis subsp. holarctica (strain OSU18): tdh (Q0BKV5)
- Francisella tularensis subsp. mediasiatica (strain FSC147): tdh (B2SDJ2)
- Francisella tularensis subsp. novicida (strain ATCC 15482 / CCUG 33449 / U112): tdh (A0Q5K3)
- Francisella tularensis subsp. tularensis (strain FSC 198): tdh (Q14IB6)
- Francisella tularensis subsp. tularensis (strain SCHU S4 / Schu 4): tdh (Q5NGW4)
- Francisella tularensis subsp. tularensis (strain WY96-3418): tdh (A4IZ92)
- Idiomarina loihiensis (strain ATCC BAA-735 / DSM 15497 / L2-TR): tdh (Q5QUN8)
- Klebsiella pneumoniae subsp. pneumoniae (strain ATCC 700721 / MGH 78578): tdh (A6TFL2)
- Klebsiella variicola (strain 342) (Klebsiella pneumoniae): tdh (B5XTI4)
- Legionella pneumophila (strain Corby): tdh (A5IGK7)
- Legionella pneumophila (strain Lens): tdh (Q5WYJ7)
- Legionella pneumophila (strain Paris): tdh (Q5X748)
- Legionella pneumophila subsp. pneumophila (strain Philadelphia 1 / ATCC 33152 / DSM 7513): tdh (Q5ZXM9)
- Marinomonas sp. (strain MWYL1): tdh (A6W1W3)
- Mesorhizobium japonicum (strain LMG 29417 / CECT 9101 / MAFF 303099) (Mesorhizobium loti (strain MAFF 303099)): tdh (Q983J7)
- Mus musculus (Mouse): Tdh (Q8K3F7)
- Paraburkholderia phymatum (strain DSM 17167 / CIP 108236 / LMG 21445 / STM815) (Burkholderia phymatum): tdh (B2JPU0)
- Paraburkholderia phytofirmans (strain DSM 17436 / LMG 22146 / PsJN) (Burkholderia phytofirmans): tdh (B2T7X5)
- Paraburkholderia xenovorans (strain LB400): tdh (Q13SG2)
- Pectobacterium atrosepticum (strain SCRI 1043 / ATCC BAA-672) (Erwinia carotovora subsp. atroseptica): tdh (Q6DAT5)
- Pectobacterium carotovorum subsp. carotovorum (strain PC1): tdh (C6DIA7)
- Photobacterium profundum (strain SS9): tdh (Q6LRD9)
- Photorhabdus laumondii subsp. laumondii (strain DSM 15139 / CIP 105565 / TT01) (Photorhabdus luminescens subsp. laumondii): tdh (Q7MY48)
- Proteus mirabilis (strain HI4320): tdh (B4F134)
- Protochlamydia amoebophila (strain UWE25): tdh (Q6MD15)
- Pseudoalteromonas atlantica (strain T6c / ATCC BAA-1087): tdh (Q15ZU4)
- Pseudoalteromonas translucida (strain TAC 125): tdh (Q3IHW0)
- Psychromonas ingrahamii (strain DSM 17664 / CCUG 51855 / 37): tdh (A1SVW5)
- Pyrococcus abyssi (strain GE5 / Orsay): tdh (Q9UYX0)
- Pyrococcus furiosus (strain ATCC 43587 / DSM 3638 / JCM 8422 / Vc1): tdh (Q8U259)
- Pyrococcus horikoshii (strain ATCC 700860 / DSM 12428 / JCM 9974 / NBRC 100139 / OT-3): tdh (O58389)
- Rhizobium etli (strain ATCC 51251 / DSM 11541 / JCM 21823 / NBRC 15573 / CFN 42): tdh (Q2K618)
- Rhizobium etli (strain CIAT 652): tdh (B3PUI4)
- Rhizobium johnstonii (strain DSM 114642 / LMG 32736 / 3841) (Rhizobium leguminosarum bv. viciae): tdh (Q1MDT5)
- Rhizobium leguminosarum bv. trifolii (strain WSM2304): tdh (B5ZXE7)
- Rhizobium meliloti (strain 1021) (Ensifer meliloti) (Sinorhizobium meliloti): tdh (Q52998)
- Rhizobium rhizogenes (strain K84 / ATCC BAA-868) (Agrobacterium radiobacter): tdh (B9J738)
- Ruegeria pomeroyi (strain ATCC 700808 / DSM 15171 / DSS-3) (Silicibacter pomeroyi): tdh (Q5LN53)
- Saccharopolyspora erythraea (strain ATCC 11635 / DSM 40517 / JCM 4748 / NBRC 13426 / NCIMB 8594 / NRRL 2338): tdh (A4FND4)
- Salmonella agona (strain SL483): tdh (B5EXC3)
- Salmonella arizonae (strain ATCC BAA-731 / CDC346-86 / RSK2980): tdh (A9MKQ8)
- Salmonella choleraesuis (strain SC-B67): tdh (Q57IC5)
- Salmonella dublin (strain CT_02021853): tdh (B5FLI6)
- Salmonella enteritidis PT4 (strain P125109): tdh (B5R5E1)
- Salmonella gallinarum (strain 287/91 / NCTC 13346): tdh (B5RGH0)
- Salmonella heidelberg (strain SL476): tdh (B4T9A1)
- Salmonella newport (strain SL254): tdh (B4SXB9)
- Salmonella paratyphi A (strain AKU_12601): tdh (B5BHZ1)
- Salmonella paratyphi A (strain ATCC 9150 / SARB42): tdh (Q5PC07)
- Salmonella paratyphi B (strain ATCC BAA-1250 / SPB7): tdh (A9MVL0)
- Salmonella paratyphi C (strain RKS4594): tdh (C0Q1V0)
- Salmonella schwarzengrund (strain CVM19633): tdh (B4TZV9)
- Salmonella typhi: tdh (Q8Z2F4)
- Salmonella typhimurium (strain LT2 / SGSC1412 / ATCC 700720): tdh (Q8ZL52)
- Serratia proteamaculans (strain 568): tdh (A8GLC6)
- Shewanella amazonensis (strain ATCC BAA-1098 / SB2B): tdh (A1S1Q3)
- Shewanella baltica (strain OS155 / ATCC BAA-1091): tdh (A3CYN0)
- Shewanella baltica (strain OS185): tdh (A6WUG6)
- Shewanella baltica (strain OS195): tdh (A9KWY0)
- Shewanella baltica (strain OS223): tdh (B8EDS6)
- Shewanella frigidimarina (strain NCIMB 400): tdh (Q07W50)
- Shewanella halifaxensis (strain HAW-EB4): tdh (B0TNM4)
- Shewanella loihica (strain ATCC BAA-1088 / PV-4): tdh (A3QJC8)
- Shewanella oneidensis (strain ATCC 700550 / JCM 31522 / CIP 106686 / LMG 19005 / NCIMB 14063 / MR-1): tdh (Q8E8J1)
- Shewanella pealeana (strain ATCC 700345 / ANG-SQ1): tdh (A8GYP8)
- Shewanella putrefaciens (strain CN-32 / ATCC BAA-453): tdh (A4YCC5)
- Shewanella sediminis (strain HAW-EB3): tdh (A8FPE0)
- Shewanella sp. (strain ANA-3): tdh (A0L2Q3)
- Shewanella sp. (strain MR-4): tdh (Q0HDA3)
- Shewanella sp. (strain MR-7): tdh (Q0HPI5)
- Shewanella sp. (strain W3-18-1): tdh (A1RE07)
- Shewanella woodyi (strain ATCC 51908 / MS32): tdh (B1KL24)
- Shigella boydii serotype 18 (strain CDC 3083-94 / BS512): tdh (B2U5D5)
- Shigella boydii serotype 4 (strain Sb227): tdh (Q31V06)
- Shigella dysenteriae serotype 1 (strain Sd197): tdh (Q329N8)
- Shigella flexneri: tdh (P59409)
- Shigella flexneri serotype 5b (strain 8401): tdh (Q0SYE5)
- Shigella sonnei (strain Ss046): tdh (Q3YVY1)
- Sinorhizobium fredii (strain NBRC 101917 / NGR234): tdh (C3MFH1)
- Sinorhizobium medicae (strain WSM419) (Ensifer medicae): tdh (A6UBM6)
- Solibacter usitatus (strain Ellin6076): tdh (Q02BT1)
- Stenotrophomonas maltophilia (strain K279a): tdh (B2FQN4)
- Streptomyces avermitilis (strain ATCC 31267 / DSM 46492 / JCM 5070 / NBRC 14893 / NCIMB 12804 / NRRL 8165 / MA-4680): tdh (Q82MN2)
- Streptomyces coelicolor (strain ATCC BAA-471 / A3(2) / M145): tdh (Q9L233)
- Streptomyces griseus subsp. griseus (strain JCM 4626 / CBS 651.72 / NBRC 13350 / KCC S-0626 / ISP 5235): tdh (B1VWE7)
- Sus scrofa (Pig): TDH (Q8MIR0)
- Symbiobacterium thermophilum (strain DSM 24528 / JCM 14929 / IAM 14863 / T): tdh (Q67N85)
- Thermococcus kodakarensis (strain ATCC BAA-918 / JCM 12380 / KOD1) (Pyrococcus kodakaraensis (strain KOD1)): tdh (Q5JI69)
- Thermococcus onnurineus (strain NA1): tdh (B6YTJ5)
- Thermus thermophilus (strain ATCC 27634 / DSM 579 / HB8): tdh (Q5SKS4)
- Thermus thermophilus (strain ATCC BAA-163 / DSM 7039 / HB27): tdh (Q72L62)
- Vibrio atlanticus (strain LGP32) (Vibrio splendidus (strain Mel32)): tdh (B7VR52)
- Vibrio cholerae serotype O1 (strain ATCC 39315 / El Tor Inaba N16961): tdh (Q9KL62)
- Vibrio cholerae serotype O1 (strain ATCC 39541 / Classical Ogawa 395 / O395): tdh (A5F0N6)
- Vibrio cholerae serotype O1 (strain M66-2): tdh (C3LWF0)
- Vibrio parahaemolyticus serotype O3:K6 (strain RIMD 2210633): tdh (P59410)
- Vibrio vulnificus (strain CMCP6): tdh (Q8D442)
- Vibrio vulnificus (strain YJ016): tdh (Q7MFL5)
- Xanthomonas campestris pv. campestris (strain 8004): tdh (Q4URI9)
- Xanthomonas campestris pv. campestris (strain ATCC 33913 / DSM 3586 / NCPPB 528 / LMG 568 / P 25): tdh (O34268)
- Xanthomonas campestris pv. campestris (strain B100): tdh (B0RU31)
- Xanthomonas citri pv. citri (strain 306): tdh (Q8PNN2)
- Xanthomonas euvesicatoria pv. vesicatoria (strain 85-10) (Xanthomonas campestris pv. vesicatoria): tdh (Q3BWT0)
- Xanthomonas oryzae pv. oryzae (strain KACC10331 / KXO85): tdh (Q5GWI3)
- Xanthomonas oryzae pv. oryzae (strain MAFF 311018): tdh (Q2NZP2)
- Yersinia enterocolitica serotype O:8 / biotype 1B (strain NCTC 13174 / 8081): tdh (A1JHX8)
- Yersinia pestis: tdh (Q8ZJN2)
- Yersinia pestis (strain Pestoides F): tdh (A4TSC6)
- Yersinia pestis bv. Antiqua (strain Angola): tdh (A9R685)
- Yersinia pestis bv. Antiqua (strain Antiqua): tdh (Q1C278)
- Yersinia pestis bv. Antiqua (strain Nepal516): tdh (Q1CD13)
- Yersinia pseudotuberculosis serotype I (strain IP32953): tdh (Q66GC5)
- Yersinia pseudotuberculosis serotype IB (strain PB1/+): tdh (B2JYP4)
- Yersinia pseudotuberculosis serotype O:1b (strain IP 31758): tdh (A7FCU5)
- Yersinia pseudotuberculosis serotype O:3 (strain YPIII): tdh (B1JQW2)
